TRNA-queuosine biosynthesis in Brucella suis biovar 1 (strain 1330)

Class: tRNA modification

Member: S-adenosylmethionine:tRNA ribosyltransferase-isomerase, gene queA (BR1092), UniProt P65949, EC 2.4.99.17
  7-aminomethyl-7-carbaguanosine(34) in tRNA + S-adenosyl-L-methionine = epoxyqueuosine(34) in tRNA + adenine + L-methionine + 2 H(+) [RHEA:32155]
  Location: Cytoplasm
  Evidence for the pathway: by sequence model
Member: NADPH-dependent 7-cyano-7-deazaguanine reductase, gene queF (BR1183), UniProt Q8G0B6, EC 1.7.1.13
  7-aminomethyl-7-carbaguanine + 2 NADP(+) = 7-cyano-7-carbaguanine + 2 NADPH + 3 H(+) [RHEA:13409]
  Location: Cytoplasm
  Function: Catalyzes the NADPH-dependent reduction of 7-cyano-7-deazaguanine (preQ0) to 7-aminomethyl-7-deazaguanine (preQ1).
  Evidence for the pathway: by sequence model
Member: Queuine tRNA-ribosyltransferase, gene tgt (BR1091), UniProt Q8G0K1, EC 2.4.2.29
  7-aminomethyl-7-carbaguanine + guanosine(34) in tRNA = 7-aminomethyl-7-carbaguanosine(34) in tRNA + guanine [RHEA:24104]
  Evidence for the pathway: by sequence model
